SynGO synapse annotation of Drd2
Organism: Rattus norvegicus
Type: Gene Ontology causal activity model
Rationale: This study shows that DRD2 modulates synaptic transmission via postsynaptic modulation of cell excitability via modulation of NMDARs and AMPARs. Note: the high level term 'postsynaptic modulation of chemical synaptic transmission (GO:0099170)' was selected because the underlying mechanism of increased NTR responses is not explained. Beware: the term 'regulation of postsynaptic neurotransmitter receptor activity (GO:0098962)' was note selected because reserved for proteins that modulate the intrinsic channel properties of NTRs.. Experimental description: "Male Sprague Dawley rats (Charles River Laboratories, Wilmington, MA) were maintained on a 12 hr..."
Gene products: Drd2

Annotated activities:
1. activity of Drd2 [PMID 15175382]
   part of: postsynaptic modulation of chemical synaptic transmission (occurs in neocortex) [PMID 15175382]